Relations of Homo sapiens TKT in Comparative Toxicogenomics Database, through Pathway Commons
This database curates links between chemicals and genes. Its gene-to-gene pairs are inferred by rule, often only because both genes are linked to the same chemical, so the cited papers may not show a direct effect.

TKT has its expression controlled by FGF2 [PMID 37664457]; NOG [PMID 27188386]; PPARA [PMID 19710929]; TGFB1 [PMID 30165855].
TKT has its state changed by ABCC1 [PMID 12018890, 23052202, 26598702]; AQP7 [PMID 11972053, 32406909]; AQP9 [PMID 11972053, 15336539, 16968895, 19100828, 19341753, 23563754 and 3 more]; AS3MT [PMID 28537708, 32406909]; ATOX1 [PMID 15359738, 32278528]; ATP7A [PMID 11350187, 14985339, 15359738, 15467011, 15923132, 21336677 and 5 more]; ATP7B [PMID 15359738, 16549536, 24368744, 24522273, 32278528]; CLDN3 [PMID 15359738, 23053666]; CLDN4 [PMID 15359738, 23053666]; CSF3 [PMID 22940758, 26598702]; CTSL [PMID 23968587, 32406909]; FLOT1 [PMID 22669515, 25895662]; FLOT2 [PMID 22669515, 25895662]; GSTO1 [PMID 16930657, 32406909]; MTHFR [PMID 15359738, 24583748]; OGA; PNP [PMID 12928150, 19248796, 32406909]; SCO1 [PMID 15359738, 21563821]; SCO2 [PMID 15359738, 21563821, 23345593]; SELENBP1 [PMID 15359738, 23720494]; SLC2A1 [PMID 17064664, 26598702]; SLC31A1 [PMID 15359738, 25594011, 32278528]; SLC31A2 [PMID 15359738, 24522273]; SLCO1B1 [PMID 16479312, 32406909]; SMIM1 [PMID 15359738, 23720494].
TKT is affected by 1-chloro-2,4-dinitrobenzene [PMID 29267982]; 17beta-estradiol [PMID 30165855]; 4,4'-sulfonyldiphenol [PMID 34186270]; Arsenic [PMID 19818359, 32525701]; Arsenic Trioxide [PMID 15894607, 26598702]; Augmentin [PMID 34767876]; Bisphenol B [PMID 34186270]; CGP 52608 [PMID 28238834]; Copper; FR900359 [PMID 37730182]; Lactic Acid [PMID 30851411]; Selenium [PMID 19244175]; Vitamin E [PMID 19244175]; aflatoxin B1 [PMID 30157460]; all-trans-retinoic acid [PMID 15894607, 17218384, 33167477]; arsenite(3-) [PMID 32406909]; atrazine [PMID 22378314]; benzene [PMID 20036648]; benzo[a]pyrene [PMID 27901495]; benzo[e]pyrene [PMID 30157460]; bisphenol A [PMID 20170705, 21786754, 25181051, 29275510, 30903817, 32145629 and 2 more]; bisphenol F [PMID 34186270]; butan-1-ol [PMID 29432896]; butyric acid [PMID 34581912]; cadmium atom [PMID 29741670, 33040242].
TKT is affected by caffeine [PMID 35688186]; chloropicrin [PMID 26352163]; cisplatin [PMID 27392435]; clavulanic acid [PMID 34767876]; cobalt dichloride [PMID 17553155, 19320972]; cocaine [PMID 19393250]; copper(II) chloride [PMID 17211630]; copper(II) oxide [PMID 25470785]; cyclosporin A [PMID 25562108]; diazinon [PMID 22964155]; dorsomorphin [PMID 27188386]; doxorubicin [PMID 29803840]; enzyme inhibitor [PMID 23301498]; genistein [PMID 16705744]; hydroquinone [PMID 31256213]; isotretinoin [PMID 20436886]; ivermectin [PMID 32959892]; lead(II) chloride [PMID 18654764]; mercury dibromide [PMID 26272509, 27188386]; methapyrilene [PMID 30157460]; methyl methanesulfonate [PMID 23649840]; methylarsonous acid [PMID 23487506]; methylmercury chloride [PMID 23179753]; p-chloromercuribenzoic acid [PMID 26272509, 27188386]; paracetamol [PMID 15084756, 21420995, 22230336, 30723492, 33387578].
TKT is affected by perfluorooctane-1-sulfonic acid [PMID 27153767]; phenylmercury acetate [PMID 26272509, 27188386]; pirinixic acid [PMID 19710929]; quercetin [PMID 21632981]; ribonucleotide; silicon dioxide [PMID 25895662]; sodium arsenate [PMID 12727804]; sodium arsenite [PMID 25493608]; sunitinib [PMID 31533062]; thimerosal [PMID 27188386]; valproic acid [PMID 17292431, 25979313, 29154799].
TKT is in a complex with G3BP1; RORA.